A KEGG ortholog group

## Pathways
- Bacterial secretion system (map03070)

## Modules
- EHEC/EPEC pathogenicity signature, T3SS and effectors (M00542)
- Xanthomonas spp. pathogenicity signature, T3SS and effectors (M00660)

## Functional classification
- KEGG Orthology (KO) > Brite Hierarchies > Protein families: signaling and cellular processes > Secretion system
- Enzymes > 7. Translocases > 7.4  Catalysing the translocation of amino acids and peptides > 7.4.2  Linked to the hydrolysis of a nucleoside triphosphate > 7.4.2.8  protein-secreting ATPase
- Secretion system > Type III secretion system > Type III secretion core apparatus

The ortholog described above: ATP synthase in type III secretion protein N
KEGG ortholog K03224
Symbol: yscN, sctN, hrcN, ssaN
EC: 7.4.2.8

## Genes in model organisms
- Pseudomonas aeruginosa PAO1: PA1697

## Cross-references
- COG: COG1157
- GO: 0008564
- TC: 3.A.6.1 3.A.6.3

## References
- Pozidis C et al. Type III protein translocase: HrcN is a peripheral ATPase that is activated by oligomerization. J Biol Chem 278:25816-24 (2003) doi:10.1074/jbc.M301903200
- Yoshida Y et al. Functional characterization of the type III secretion ATPase SsaN encoded by Salmonella pathogenicity island 2. PLoS One 9:e94347 (2014) doi:10.1371/journal.pone.0094347
